Thyroid hormone receptor alpha (gene THRA, UniProt P10827, HMDBP10713, locus 17q11.2); also called EAR-7, Nuclear receptor subfamily 1 group A member 1, V-erbA-related protein 7, c-erbA-1, c-erbA-alpha

Organism: Homo sapiens
Location: Nucleus
General function: Involved in sequence-specific DNA binding transcription factor activity
Specific function: Nuclear hormone receptor. High affinity receptor for triiodothyronine
Domains: Hormone_recep (PF00104), zf-C4 (PF00105)

Associated metabolites:
Liothyronine; Dextrothyroxine (PMID 15283690, 12955882, 15240882, 15235154, 14596673, 17315033)

Gene Ontology:
Component: intracellular membrane-bounded organelle; membrane-bounded organelle; organelle; nucleus
Function: receptor activity; molecular transducer activity; signal transducer activity; nucleic acid binding; dna binding; cation binding; sequence-specific dna binding; ligand-dependent nuclear receptor activity; steroid hormone receptor activity; sequence-specific dna binding transcription factor activity; thyroid hormone receptor activity; ion binding; metal ion binding; binding; transition metal ion binding; zinc ion binding
Process: biological regulation; regulation of transcription, dna-dependent; regulation of biological process; regulation of metabolic process; regulation of macromolecule metabolic process; regulation of gene expression; regulation of transcription

References:
PMID 14702039, PMID 15489334, PMID 9267036, PMID 10567404, PMID 18655026, PMID 9627117, PMID 1850510, PMID 2539258, PMID 3357890, PMID 3684612, PMID 2464749, PMID 3672126